MED6: pathway-derived functional interactions
Reactome functional interaction network. Organism: Homo sapiens.

MED6 acts on and is inhibited (-) by [activation, inhibition] TGFB1, TNF, WNT1, WNT10B.
MED6 inhibits (-) and is acted on by [activation, inhibition, same reaction] CEBPA.
MED6 is acted on by [activation] AJUBA.
MED6 is functionally linked, without direction, to [same complex, same reaction, shared input] CREBBP, HELZ2, MED1, NCOA1, NCOA2, NCOA6, RXRA.
MED6 is functionally linked, without direction, to [same complex, shared input] ASH2L, CCNC, CDK8, DPY30, EP300, FAM120B, H3-3A, H3C1, H3C15, H4C1, KDM6A, KMT2D, MED10, MED12, MED13, MED14, MED15, MED16, MED17, MED20, MED23, MED24, MED25, MED26, MED27, MED30, MED31, MED4, MED7, MED8, NCOA3, NCOA4, PAGR1, PAXIP1, PPARG, PPARGC1A, PPARGC1B, RBBP5, THRAP3, WDR5.
MED6 is functionally linked, without direction, to [same complex] CDK19, MED11, MED13L, MED18, MED19, MED21, MED22, MED28, MED29, MED9.
MED6 is functionally linked, without direction, to [same reaction] CARM1, CCND3, CDK4, CEBPB, CHD9, EBF1, PPARA, SMARCD3, TBL1X, TBL1XR1, TGS1.
MED6 is functionally linked, without direction, to [shared input] FABP4, HDAC3, NCOR1, NCOR2.
MED6 is inhibited by (-) [inhibition] CDK5.